Employing an orthotopic model to study the role of epithelial-mesenchymal transition in bladder cancer metastasis
Employing an orthotopic model to study the role of epithelial-mesenchymal transition in bladder cancer metastasis. Beat Roth, et al. Oncotarget. 2017 May 23;8(21):34205-34222. PMC5470961, F5

WebGestalt was used to analyze the expression profile to find patterns that matched known KEGG signaling pathways. (A) TGFβ pathway targets (B) Adherens junction genes.

Automatic matches of the figure's words to Homo sapiens gene names (unchecked): SMAD4, TNF, BAMBI, DAXX, RHOA, OTP, LMO7, FER, INSR, EPX, SMAD3, NLK
Automatic matches of the figure's words to Mus musculus gene names (unchecked): Smad4, ras, Tnf, Bambi, Daxx, Rhoa, Otp, Lmo7, Lar, Fer, Insr, Epx, Smad3, Nlk
